# CADM1
Organism: Homo sapiens
Identifier: Q9BY67
Protein name: Cell adhesion molecule 1

Regulation collected from pathway and interaction resources:
1. CADM1 (Cell adhesion molecule 1) acts on CADM1 [Baccin2019, CellChatDB, CellPhoneDB, DIP, HPRD, ICELLNET, connectomeDB2020; PMID 17823505, 24503895, 23871486, 12050160, 12202822, 12826663, 17250899, 22703826, 25268382]
2. CADM3 (Cell adhesion molecule 3) acts on CADM1 [Baccin2019, CellChatDB, CellPhoneDB, connectomeDB2020; PMID 17823505, 33397712, 15741237]
3. CRTAM (Cytotoxic and regulatory T-cell molecule) acts on CADM1 [Baccin2019, CellChatDB, CellPhoneDB, DIP, HINT, IntAct, Wojtowicz2020, connectomeDB2020; PMID 16091383, 26694968, 23871486]
4. NECTIN3 (Nectin-3) acts on CADM1 [Baccin2019, CellPhoneDB, connectomeDB2020; PMID 17823505, 22703826]
5. ADAM10 (Disintegrin and metalloproteinase domain-containing protein 10) acts on CADM1 [CellTalkDB; PMID 22172944]
6. CADM2 (Cell adhesion molecule 2) acts on CADM1 [Cellinker, Wojtowicz2020; PMID 32822567]
7. CASK (Peripheral plasma membrane protein CASK) acts on CADM1 [HPRD, PhosphoPoint; PMID 12202822]
8. MITF (Microphthalmia-associated transcription factor) induces transcription of CADM1 [GEREDB, PAZAR, TFactS, DoRothEA confidence D; PMID 12456501, 1999537]
9. E2F4 (Transcription factor E2F4) regulates transcription of CADM1 [HTRIdb; PMID 17531812]
10. FOXA2 (Hepatocyte nuclear factor 3-beta) induces transcription of CADM1 [Pavlidis2021, ReMap, DoRothEA confidence D; PMID 26093302]
11. FOXP3 (Forkhead box protein P3) regulates transcription of CADM1 [HTRIdb; PMID 20554955]
12. SP1 (Transcription factor Sp1) induces transcription of CADM1 [ExTRI, SIGNOR; PMID 18794147]
13. SP3 (Transcription factor Sp3) induces transcription of CADM1 [ExTRI, SIGNOR; PMID 18794147]
14. hsa-miR-126 targets the mRNA of CADM1 [miRTarBase; PMID 26464628]
15. hsa-miR-15a-5p targets the mRNA of CADM1 [miRecords; PMID 18362358]
16. hsa-miR-16 targets the mRNA of CADM1 [miRecords; PMID 18362358]
17. hsa-miR-182-5p targets the mRNA of CADM1 [miRTarBase; PMID 24445397]
18. hsa-miR-214 targets the mRNA of CADM1 [miRTarBase; PMID 23301758]
19. hsa-miR-424-5p targets the mRNA of CADM1 [miRTarBase; PMID 31819525]
20. CADM1-AS1 acts on CADM1 [ncRDeathDB; PMID 25031695]
21. Binding partners, no direction known: ATF7IP [HPRD, SPIKE; PMID 15231748]; EPB41L3 [HINT, HPRD, SPIKE; PMID 12234973, 21131357, 24366813, 16713569]

Intercellular roles and location: adhesion, cell adhesion, cell surface, cell surface ligand, extracellular, ligand, plasma membrane, plasma membrane transmembrane, transmembrane, transmembrane predicted